stipitatate biosynthesis (MetaCyc pathway; reactions matched in BKMS-react)

-  (EC 2.3.1): S-adenosyl-L-methionine + acetyl-CoA + malonyl-CoA + NADPH + H+ = 3-methylorcinaldehyde + S-adenosyl-L-homocysteine + coenzyme A + H2O + NADP+ + CO2
   note: The methylation is believed to occur after the condensation of the acetate starter unit and two of the malonyl-CoA externder units. Methylation is followed by condensation of one more extender unit and aromatization |CITS: 17912413[][20552126]|.; natural substrates
   ids: MetaCyc RXN-16825
-  (EC 1.14.13): 3-methylorcinaldehyde + dioxygen + NADPH + H+ = (2R,6Z)-2-hydroxy-6-(hydroxymethylidene)-2,5-dimethylcyclohex-4-ene-1,3-dione + NADP+ + H2O
   note: natural substrates
   ids: MetaCyc RXN-16826
-  (EC 1.14.13): 3-methylorcinaldehyde + dioxygen + NADH + H+ = (2R,6Z)-2-hydroxy-6-(hydroxymethylidene)-2,5-dimethylcyclohex-4-ene-1,3-dione + NAD+ + H2O
   note: natural substrates
   ids: MetaCyc RXN-16826_WOP
-  (EC 1.14.20): (2R,6Z)-2-hydroxy-6-(hydroxymethylidene)-2,5-dimethylcyclohex-4-ene-1,3-dione + dioxygen + 2-oxoglutarate = stipitaldehyde + succinate + CO2 + H2O
   note: natural substrates
   ids: MetaCyc RXN-16827
-  (EC 1.14.14): stipitaldehyde + dioxygen + reduced [NADPH-hemoprotein reductase] = 1,6,8-trihydroxy-1H,3H-cyclohepta[c]furan-5-one + oxidized [NADPH-hemoprotein reductase] + H2O
   note: natural substrates, generic, protein
   ids: MetaCyc RXN-16828
-  (EC 1.14.13): 1,6,8-trihydroxy-1H,3H-cyclohepta[c]furan-5-one + dioxygen + NADPH = stipitalide + NADP+ + H2O
   note: natural substrates
   ids: MetaCyc RXN-16829
-  (EC 1.14.13): stipitalide + dioxygen + NADPH + H+ = stipitaldehydate + NADP+ + H2O
   note: natural substrates
   ids: MetaCyc RXN-16830
-  (EC 1.14.13): stipitaldehydate + dioxygen + NADPH + H+ = stipitatonate + NADP+ + H2O
   note: natural substrates
   ids: MetaCyc RXN-16831
- stipitatonate decarboxylase (EC 4.1.1.60): stipitatonate + H2O = stipitatate + CO2
   note: natural substrates
   ids: KEGG R03739; MetaCyc STIPITATONATE-DECARBOXYLASE-RXN; BRENDA BR321,BS1515
Gene names in square brackets are Swiss-Prot proteins with that EC number.